Protoheme biosynthesis in Symbiobacterium thermophilum (strain DSM 24528 / JCM 14929 / IAM 14863 / T)

Class: Porphyrin-containing compound metabolism

Member: Coproporphyrin III ferrochelatase, gene cpfC (STH160), UniProt Q67T48, EC 4.99.1.9
  coproporphyrin III + Fe(2+) => Fe-coproporphyrin III + 2 H(+) [RHEA:49572]
  Location: Cytoplasm
  Evidence for the pathway: by sequence model
